Pathway figure: Esomeprazole attenuates inflammatory and fibrotic response in lung cells through the MAPK/Nrf2/HO1 pathway
Paper: Esomeprazole attenuates inflammatory and fibrotic response in lung cells through the MAPK/Nrf2/HO1 pathway. Afshin Ebrahimpour, et al. J Inflamm (Lond). 2021;18:17. PMC8136131, F12

Caption: Signal transduction involving growth factors, receptor tyrosine kinases and members of the MAP kinase family. Esomeprazole-mediated activation of heme oxygenase 1 (HO1) involving phosphorylation of MEK, ERK and translocation of Nrf2 to control pro-inflammatory and profibrotic processes is illustrated
